Compound: Chlorohydroquinone
KEGG compound C06601
Also called: 1,4-Dihydroxyl-2-chlorobenzene; Chloroquinol

Properties
- Formula: C6H5ClO2
- Exact mass: 143.9978
- Mol weight: 144.55

Reactions
- Hydrochloric acid + Hydroquinone + Glutathione disulfide <=> Chlorohydroquinone + 2 Glutathione (R05267, EC 2.5.1.-)
- 2,5-Dichlorohydroquinone + 2 Glutathione <=> Chlorohydroquinone + Glutathione disulfide + Hydrochloric acid (R05269, EC 2.5.1.-)

Pathways
- Chlorocyclohexane and chlorobenzene degradation (map00361)
- Microbial metabolism in diverse environments (map01120)

Cross-references
- CAS: 615-67-8
- PubChem: 8827
- ChEBI: 27675
- NIKKAJI: J86.748I
